Phosphatidylinositol 4,5-bisphosphate (PI4,5P2) and the Slm1 and Slm2 proteins regulate the synthesis and turnover of complex sphingolipids and the dynamics of the actin cytoskeleton
Thematic Review Series: Sphingolipids. New insights into sphingolipid metabolism and function in budding yeast. Robert C. Dickson. J Lipid Res. 2008 May;49(5):909-921. PMC2311445, F4

Phosphatidylinositol 4,5-bisphosphate (PI4,5P2) and the Slm1 and Slm2 proteins regulate the synthesis and turnover of complex sphingolipids and the dynamics of the actin cytoskeleton. The enzymes Stt4 and Mss4, which synthesize PI4,5P2 along with the TORC2 protein kinase, are proposed to activate Slm1 and Slm2, which then downregulate the turnover of complex sphingolipids, particularly inositol phosphoceramide (IPC), by the Isc1 enzyme. The Slm proteins also regulate the calcium/calmodulin-regulated protein phosphatase calcineurin, which dephosphorylates and inactivates the Slm proteins and also interacts with Csg1/2 in an unknown manner to regulate the conversion of IPC to mannose inositol phosphoceramide by the Csg1/2 enzymes. Slm regulation of the Rho1/Pkc1 pathway is independent from the regulation of sphingolipid metabolism. Genetic interactions suggest that IPC plays a role in actin organization, but the mechanism is unknown. PI, phosphatidylinositol; PI4P, phosphatidylinositol 4-phosphate.

Candidate Homo sapiens genes, from OCR of the figure and alias matching: ACTA1, ACTG2, ACTG1, SERPINA4, PPP3R2, ACTC1, CRTC2, PPP3CA, SMPD2, ACTA2, PPP3CB, ACTB, PPP3R1, PPP3CC, STT3B, SIM2
